Reaction: nitrite + 6 a reduced ferredoxin [iron-sulfur] cluster + 8 H(+) = 6 an oxidized ferredoxin [iron-sulfur] cluster + NH4(+) + 2 H2O
Mass and charge balanced.
Compounds:
- nitrite (MNXM107; chebi:16301), NO2, charge -1, SMILES O=N[O-]
- a reduced ferredoxin [iron-sulfur] cluster (MNXM169; metacycM:Reduced-ferredoxins), Fe2S2*8, charge 1, SMILES [*][*][Fe+2]1([*][*])[S-2][Fe+3]([*][*])([*][*])[S-2]1
- H(+) (MNXM1; mnx:PROTON), H, charge 1, SMILES [H+]
- an oxidized ferredoxin [iron-sulfur] cluster (MNXM178; metacycM:Oxidized-ferredoxins), Fe2S2*8, charge 2, SMILES [*][*][Fe+3]1([*][*])[S-2][Fe+3]([*][*])([*][*])[S-2]1
- NH4(+) (MNXM729302; chebi:28938), H4N, charge 1, SMILES [H][N+]([H])([H])[H]
- H2O (WATER; mnx:WATER), H2O, charge 0, SMILES [H]O[H]

The same reaction in each source database:
- BiGG: 6 Oxidized ferredoxin + 4 H+ + 2 H2O H2O + Ammonium = 6 Reduced ferredoxin + Nitrite
- BiGG: 2 H2O H2O + Ammonium + 6 Oxidized ferredoxin = 8 H+ + Nitrite + 6 Reduced ferredoxin
- BiGG: 2 H2O H2O + Ammonia + 6 Oxidized ferredoxin = 7 H+ + Nitrite + 6 Reduced ferredoxin
- KEGG: Ammonia + 2 H2O + 6 Oxidized ferredoxin <=> Nitrite + 6 Reduced ferredoxin + 6 H+
- MetaCyc: ammonium + 2 H2O + 6 an oxidized ferredoxin [iron-sulfur] cluster <= nitrite + 6 a reduced ferredoxin [iron-sulfur] cluster + 8 H+
- SABIO-RK: 2 H2O + NH3 + 6 Oxidized ferredoxin = 7 H+ + 6 Reduced ferredoxin + Nitrite
- ModelSEED: 2 H2O + NH3 + 6 Oxidizedferredoxin = 7 H+ + Nitrite + 6 Reducedferredoxin
- ModelSEED: 7 H+ + Nitrite + 6 Reducedferredoxin = 2 H2O + NH3 + 6 Oxidizedferredoxin

Names: Ammonia:ferredoxin oxidoreductase; Ferredoxin-Nitrite Reductase; Nitrite reductase (ferredoxin); ammonia:ferredoxin oxidoreductase; Ferredoxin--nitrite reductase; R00790; ferredoxin--nitrite reductase, putative; R_R00790_p; rxn288_m; R_NO2R; ferredoxin--nitrite reductase
EC numbers: 1.7.7.1 (ferredoxin--nitrite reductase)
Source identifiers: BiGG NO2R, BiGG NOR_syn, BiGG NOR_syn_1, BiGG NTRIRfx, KEGG R00790, MetaCyc FERREDOXIN--NITRITE-REDUCTASE-RXN, SABIO-RK 1137, ModelSEED rxn05893, ModelSEED rxn31219, ModelSEED rxn32447, ModelSEED rxn35317
MetaNetX MNXR101983
